Extrinsic and intrinsic apoptotic pathways
Poxviruses Utilize Multiple Strategies to Inhibit Apoptosis. Daniel Brian Nichols, et al. Viruses. 2017 Aug;9(8):215. PMC5580472, Figure 1

Overview of the extrinsic and intrinsic apoptotic pathways. (1) Tumor necrosis factor α (TNFα) or the Fas ligand (FasL) bind to the respective TNF-receptor (TNFR)-1 or FasR receptors. Fas-associated death domain protein (FADD) binds to the cytoplasmic region of FasR and forms a scaffold that recruits procaspase-8.For TNF, TNFR-associated death domain protein (TRADD) associates with the cytoplasmic death domain (DD) of the TNF-R1 and forms complex 1 which leads to nuclear factor κB (NF-κB) activation; (2) Alternatively, TNF can induce apoptosis when receptor-interacting protein 1 (RIP1) forms a cytoplasmic complex II consisting of RIP1, FADD, and procaspase-8; (3) Procaspase-8 oligomerization results in its autocleavage and activation where the initiator caspase-8 activates (4) caspase-3 or cleave additional substrates such as (5) BH3 interacting-doain death agonist (Bid) to truncated (t)Bid; (6) tBid activates Bcl-2 homologous antagonist killer (Bak)/Bcl-2-associated X protein (Bax) oligomers in the mitochondria. Alternatively, Bak/Bax can form pores in the mitochondria outer membrane in response to Ca2+ efflux from the endoplasmic reticulum (ER) or Golgi; (7) Bax/Bak pores result in mitochondria membrane permeabilization which leads to the subsequent release of cytochrome c and second mitochondria-derived activator of caspases/direct inhibitor of apoptosis protein with low pI) (Smac/DIABLO, referred to as “Smac” in the illustration) from the inner membrane space of the mitochondria to the cytosol; (8) Cytoplasmic cytochrome c binds Apaf1 leading to the formation of the apoptosome and the activation of initiator caspase-9; (9) caspase-9 in turn activates effector caspases such as caspase-3.Smac released form the mitochondria also binds inhibitor of apoptosis proteins (IAPs) which allows caspase-3 to become active and cleave target proteins; (10) Effector caspases in turn cleave target proteins resulting in the activation of apoptosis. Poxvirus proteins are indicated in the open boxes. Red lines indicate points in the pathway inhibited by viral proteins. Vaccinia virus (VACV) F1, Myxoma virus (MYXV) M11, MYXV M131, Shope Fibroma Virus (SFV) S131, and Molluscum Contagiosum Virus (MCV) MC163 localize to the mitochondria where these proteins antagonize mitochondria mediated responses in the intrinsic apoptotic pathway. MYXV M131/SFV S131 are depicted interacting with cellular copper chaperones for superoxide dismutase (CCS).

Candidate Homo sapiens genes, from OCR of the figure and alias matching: TRAF2, CRMA, BID, APAF1, XK, CCS, FADD
